Peptidyl-tRNA hydrolase (pth, PA4672); also called PTH

Organism: Pseudomonas aeruginosa PAO1
Location: Cytoplasm
General function: Involved in aminoacyl-tRNA hydrolase activity
Specific function: The natural substrate for this enzyme may be peptidyl- tRNAs which drop off the ribosome during protein synthesis. Involved in lambda inhibition of host protein synthesis. PTH activity may, directly or indirectly, be the target for lambda bar RNA leading to rap cell death

Reactions:
N-Substituted aminoacyl-tRNA + Water <=> N-Substituted amino acid + tRNA
N-substituted aminoacyl-tRNA + Water => N-substituted amino acid + tRNA

Metabolites:
Water

Gene Ontology:
Function: aminoacyl-tRNA hydrolase activity; carboxylesterase activity; catalytic activity; hydrolase activity; hydrolase activity, acting on ester bonds
Process: biosynthetic process; cellular macromolecule biosynthetic process; macromolecule biosynthetic process; metabolic process; translation